MNXR154170: Acyl-ACP: diacylglycerol acyltransferase (18:1(9Z)/16:0/16:1(9Z))

Reaction: Triacylglycerol (18:1(9Z)/16:0/16:1(9Z)) + acyl carrier protein = 1,2-Diacyl-sn-glycerol (1-(9Z)-octadecenoyl,2-hexadecanoyl, 18:1(9Z)/16:0) + Cis-hexadec-9-enoyl-[acyl-carrier protein] (n-C16:1)
Not balanced or not checked.
Compounds:
- Triacylglycerol (18:1(9Z)/16:0/16:1(9Z)) (MNXM1094215; biggM:tag1819Z1601619Z)
- acyl carrier protein (named as in the source reaction)
- 1,2-Diacyl-sn-glycerol (1-(9Z)-octadecenoyl,2-hexadecanoyl, 18:1(9Z)/16:0) (MNXM146745; biggM:12dgr1819Z160)
- Cis-hexadec-9-enoyl-[acyl-carrier protein] (n-C16:1) (MNXM89949; biggM:hdeACP), C27H49N2O8PS*, charge -1, SMILES [*]OP(=O)([O-])OCC(C)(C)C(O)C(=O)NCCC(=O)NCCSC(=O)CCCCCCCC=CCCCCCC

The same reaction in each source database:
- BiGG AACPDAGAT_OLE_PALM_HDE_h (Acyl-ACP: diacylglycerol acyltransferase (18:1(9Z)/16:0/16:1(9Z))): Acyl carrier protein + Triacylglycerol (18:1(9Z)/16:0/16:1(9Z)) = 1,2-Diacyl-sn-glycerol (1-(9Z)-octadecenoyl,2-hexadecanoyl, 18:1(9Z)/16:0) + Cis-hexadec-9-enoyl-[acyl-carrier protein] (n-C16:1)
